TFF1: innate immunity interactions
Curated in InnateDB. Organism: Homo sapiens.

H2AFY interacts with TFF1 (physical association; TFF1 dna). chromatin immunoprecipitation assay, epithelial cell, breast adenocarcinoma cell line, PMID 24752897
PELP1 interacts with TFF1 (physical association; TFF1 dna). chromatin immunoprecipitation assay, epithelial cell, breast adenocarcinoma cell line, PMID 24752897
TFF1 physically interacts with TAB2 (physical interaction; TFF1 dna). chromatin immunoprecipitation assays, kidney cell line, PMID 12150997